# RCBTB1
Organism: Homo sapiens
Identifier: Q8NDN9
Protein name: RCC1 and BTB domain-containing protein 1

Regulation collected from pathway and interaction resources:
- Signalling regulators without a cited paper, each activates RCBTB1: BCL2L11, CD40 [Wang]
- FOXP3 (Forkhead box protein P3) regulates transcription of RCBTB1 [HTRIdb; PMID 20554955]
- hsa-miR-26a-5p targets the mRNA of RCBTB1 [miRTarBase; PMID 23689287]

Intercellular roles and location: intracellular